MNXR207091: reaction in the MetaNetX namespace

Reaction: 4 aldehydo-D-xylose = L-xylonate + 4 H2O
Not balanced or not checked.
Compounds:
- aldehydo-D-xylose (MNXM734573; chebi:15936), C5H10O5, charge 0, SMILES O=C[C@H](O)[C@@H](O)[C@H](O)CO
- L-xylonate (MNXM8831; chebi:28146), C5H9O6, charge -1, SMILES O=C([O-])[C@@H](O)[C@H](O)[C@@H](O)CO
- H2O (WATER; mnx:WATER), H2O, charge 0, SMILES [H]O[H]

The same reaction in each source database:
- VMH XYLOTTR_DEG: 4 Water + Xylooligosaccharide, xylotetraose => 4 aldehydo-D-xylose
